Cytochrome P450, family 8, subfamily B, polypeptide 1 (gene CYP8B1, UniProt Q2KIG6, BMDBP01454)

Organism: Bos taurus
Type: enzyme
General function: Involved in electron carrier activity

Associated metabolites
Iron; Heme